Curated chemical-gene interactions, Comparative Toxicogenomics Database (part 3 of 3)
Organism: Rattus norvegicus

- [azoxystrobin co-treated with 2-chloro-N-(4-chlorobiphenyl-2-yl)nicotinamide co-treated with Chlorpyrifos co-treated with Glyphosate co-treated with imidacloprid co-treated with the compound] results in increased expression of PRPF39 mRNA (PMID 33854195)
- [azoxystrobin co-treated with 2-chloro-N-(4-chlorobiphenyl-2-yl)nicotinamide co-treated with Chlorpyrifos co-treated with Glyphosate co-treated with imidacloprid co-treated with the compound] results in decreased methylation of PRSS3B gene (PMID 33854195)
- [azoxystrobin co-treated with 2-chloro-N-(4-chlorobiphenyl-2-yl)nicotinamide co-treated with Chlorpyrifos co-treated with Glyphosate co-treated with imidacloprid co-treated with the compound] results in decreased expression of PSMC2 mRNA (PMID 33854195)
- [azoxystrobin co-treated with 2-chloro-N-(4-chlorobiphenyl-2-yl)nicotinamide co-treated with Chlorpyrifos co-treated with Glyphosate co-treated with imidacloprid co-treated with the compound] results in decreased expression of PSMC4 mRNA (PMID 33854195)
- [azoxystrobin co-treated with 2-chloro-N-(4-chlorobiphenyl-2-yl)nicotinamide co-treated with Chlorpyrifos co-treated with Glyphosate co-treated with imidacloprid co-treated with the compound] results in decreased expression of PSMC5 mRNA (PMID 33854195)
- [azoxystrobin co-treated with 2-chloro-N-(4-chlorobiphenyl-2-yl)nicotinamide co-treated with Chlorpyrifos co-treated with Glyphosate co-treated with imidacloprid co-treated with the compound] results in decreased expression of PTPA mRNA (PMID 33854195)
- [azoxystrobin co-treated with 2-chloro-N-(4-chlorobiphenyl-2-yl)nicotinamide co-treated with Chlorpyrifos co-treated with Glyphosate co-treated with imidacloprid co-treated with the compound] results in increased expression of PUS10 mRNA (PMID 33854195)
- [azoxystrobin co-treated with 2-chloro-N-(4-chlorobiphenyl-2-yl)nicotinamide co-treated with Chlorpyrifos co-treated with Glyphosate co-treated with imidacloprid co-treated with the compound] results in increased expression of RABEP1 mRNA (PMID 33854195)
- [azoxystrobin co-treated with 2-chloro-N-(4-chlorobiphenyl-2-yl)nicotinamide co-treated with Chlorpyrifos co-treated with Glyphosate co-treated with imidacloprid co-treated with the compound] results in increased expression of RABL2 mRNA (PMID 33854195)
- [azoxystrobin co-treated with 2-chloro-N-(4-chlorobiphenyl-2-yl)nicotinamide co-treated with Chlorpyrifos co-treated with Glyphosate co-treated with imidacloprid co-treated with the compound] results in decreased methylation of RAMAC gene (PMID 33854195)
- [azoxystrobin co-treated with 2-chloro-N-(4-chlorobiphenyl-2-yl)nicotinamide co-treated with Chlorpyrifos co-treated with Glyphosate co-treated with imidacloprid co-treated with the compound] results in decreased expression of RANGAP1 mRNA (PMID 33854195)
- [azoxystrobin co-treated with 2-chloro-N-(4-chlorobiphenyl-2-yl)nicotinamide co-treated with Chlorpyrifos co-treated with Glyphosate co-treated with imidacloprid co-treated with the compound] results in decreased expression of RARS1 mRNA (PMID 33854195)
- [azoxystrobin co-treated with 2-chloro-N-(4-chlorobiphenyl-2-yl)nicotinamide co-treated with Chlorpyrifos co-treated with Glyphosate co-treated with imidacloprid co-treated with the compound] results in decreased expression of RBM14 mRNA (PMID 33854195)
- [azoxystrobin co-treated with 2-chloro-N-(4-chlorobiphenyl-2-yl)nicotinamide co-treated with Chlorpyrifos co-treated with Glyphosate co-treated with imidacloprid co-treated with the compound] results in increased expression of RBM3 mRNA (PMID 33854195)
- [azoxystrobin co-treated with 2-chloro-N-(4-chlorobiphenyl-2-yl)nicotinamide co-treated with Chlorpyrifos co-treated with Glyphosate co-treated with imidacloprid co-treated with the compound] results in decreased methylation of RBPMS gene (PMID 33854195)
- [azoxystrobin co-treated with 2-chloro-N-(4-chlorobiphenyl-2-yl)nicotinamide co-treated with Chlorpyrifos co-treated with Glyphosate co-treated with imidacloprid co-treated with the compound] results in increased expression of RESF1 mRNA (PMID 33854195)
- [azoxystrobin co-treated with 2-chloro-N-(4-chlorobiphenyl-2-yl)nicotinamide co-treated with Chlorpyrifos co-treated with Glyphosate co-treated with imidacloprid co-treated with the compound] results in increased expression of REV1 mRNA (PMID 33854195)
- [azoxystrobin co-treated with 2-chloro-N-(4-chlorobiphenyl-2-yl)nicotinamide co-treated with Chlorpyrifos co-treated with Glyphosate co-treated with imidacloprid co-treated with the compound] results in increased expression of RFX7 mRNA (PMID 33854195)
- [azoxystrobin co-treated with 2-chloro-N-(4-chlorobiphenyl-2-yl)nicotinamide co-treated with Chlorpyrifos co-treated with Glyphosate co-treated with imidacloprid co-treated with the compound] results in decreased methylation of RGCC gene (PMID 33854195)
- [azoxystrobin co-treated with 2-chloro-N-(4-chlorobiphenyl-2-yl)nicotinamide co-treated with Chlorpyrifos co-treated with Glyphosate co-treated with imidacloprid co-treated with the compound] results in decreased expression of RGS16 mRNA (PMID 33854195)
- [azoxystrobin co-treated with 2-chloro-N-(4-chlorobiphenyl-2-yl)nicotinamide co-treated with Chlorpyrifos co-treated with Glyphosate co-treated with imidacloprid co-treated with the compound] results in increased expression of RHOBTB3 mRNA (PMID 33854195)
- [azoxystrobin co-treated with 2-chloro-N-(4-chlorobiphenyl-2-yl)nicotinamide co-treated with Chlorpyrifos co-treated with Glyphosate co-treated with imidacloprid co-treated with the compound] results in increased methylation of RNASE10 gene (PMID 33854195)
- [azoxystrobin co-treated with 2-chloro-N-(4-chlorobiphenyl-2-yl)nicotinamide co-treated with Chlorpyrifos co-treated with Glyphosate co-treated with imidacloprid co-treated with the compound] results in decreased methylation of RND3 gene (PMID 33854195)
- [azoxystrobin co-treated with 2-chloro-N-(4-chlorobiphenyl-2-yl)nicotinamide co-treated with Chlorpyrifos co-treated with Glyphosate co-treated with imidacloprid co-treated with the compound] results in increased expression of RND3 mRNA (PMID 33854195)
- [azoxystrobin co-treated with 2-chloro-N-(4-chlorobiphenyl-2-yl)nicotinamide co-treated with Chlorpyrifos co-treated with Glyphosate co-treated with imidacloprid co-treated with the compound] results in decreased expression of RORC mRNA (PMID 33854195)
- [azoxystrobin co-treated with 2-chloro-N-(4-chlorobiphenyl-2-yl)nicotinamide co-treated with Chlorpyrifos co-treated with Glyphosate co-treated with imidacloprid co-treated with the compound] results in increased methylation of RXYLT1 gene (PMID 33854195)
- [azoxystrobin co-treated with 2-chloro-N-(4-chlorobiphenyl-2-yl)nicotinamide co-treated with Chlorpyrifos co-treated with Glyphosate co-treated with imidacloprid co-treated with the compound] results in decreased methylation of SALL4 gene (PMID 33854195)
- [azoxystrobin co-treated with 2-chloro-N-(4-chlorobiphenyl-2-yl)nicotinamide co-treated with Chlorpyrifos co-treated with Glyphosate co-treated with imidacloprid co-treated with the compound] results in decreased expression of SARDH mRNA (PMID 33854195)
- [azoxystrobin co-treated with 2-chloro-N-(4-chlorobiphenyl-2-yl)nicotinamide co-treated with Chlorpyrifos co-treated with Glyphosate co-treated with imidacloprid co-treated with the compound] results in increased expression of SCNN1A mRNA (PMID 33854195)
- [azoxystrobin co-treated with 2-chloro-N-(4-chlorobiphenyl-2-yl)nicotinamide co-treated with Chlorpyrifos co-treated with Glyphosate co-treated with imidacloprid co-treated with the compound] results in increased expression of SDR42E1 mRNA (PMID 33854195)
- [azoxystrobin co-treated with 2-chloro-N-(4-chlorobiphenyl-2-yl)nicotinamide co-treated with Chlorpyrifos co-treated with Glyphosate co-treated with imidacloprid co-treated with the compound] results in decreased expression of SERPINA1 mRNA (PMID 33854195)
- [azoxystrobin co-treated with 2-chloro-N-(4-chlorobiphenyl-2-yl)nicotinamide co-treated with Chlorpyrifos co-treated with Glyphosate co-treated with imidacloprid co-treated with the compound] results in decreased expression of SESN2 mRNA (PMID 33854195)
- [azoxystrobin co-treated with 2-chloro-N-(4-chlorobiphenyl-2-yl)nicotinamide co-treated with Chlorpyrifos co-treated with Glyphosate co-treated with imidacloprid co-treated with the compound] results in decreased expression of SETD6 mRNA (PMID 33854195)
- [azoxystrobin co-treated with 2-chloro-N-(4-chlorobiphenyl-2-yl)nicotinamide co-treated with Chlorpyrifos co-treated with Glyphosate co-treated with imidacloprid co-treated with the compound] results in increased methylation of SFRP2 gene (PMID 33854195)
- [azoxystrobin co-treated with 2-chloro-N-(4-chlorobiphenyl-2-yl)nicotinamide co-treated with Chlorpyrifos co-treated with Glyphosate co-treated with imidacloprid co-treated with the compound] results in increased expression of SH3BP2 mRNA (PMID 33854195)
- [azoxystrobin co-treated with 2-chloro-N-(4-chlorobiphenyl-2-yl)nicotinamide co-treated with Chlorpyrifos co-treated with Glyphosate co-treated with imidacloprid co-treated with the compound] results in decreased expression of SIGIRR mRNA (PMID 33854195)
- [azoxystrobin co-treated with 2-chloro-N-(4-chlorobiphenyl-2-yl)nicotinamide co-treated with Chlorpyrifos co-treated with Glyphosate co-treated with imidacloprid co-treated with the compound] results in increased expression of SIK2 mRNA (PMID 33854195)
- [azoxystrobin co-treated with 2-chloro-N-(4-chlorobiphenyl-2-yl)nicotinamide co-treated with Chlorpyrifos co-treated with Glyphosate co-treated with imidacloprid co-treated with the compound] results in increased expression of SLC12A6 mRNA (PMID 33854195)
- [azoxystrobin co-treated with 2-chloro-N-(4-chlorobiphenyl-2-yl)nicotinamide co-treated with Chlorpyrifos co-treated with Glyphosate co-treated with imidacloprid co-treated with the compound] results in increased expression of SLC20A1 mRNA (PMID 33854195)
- [azoxystrobin co-treated with 2-chloro-N-(4-chlorobiphenyl-2-yl)nicotinamide co-treated with Chlorpyrifos co-treated with Glyphosate co-treated with imidacloprid co-treated with the compound] results in decreased expression of SLC25A39 mRNA (PMID 33854195)
- [azoxystrobin co-treated with 2-chloro-N-(4-chlorobiphenyl-2-yl)nicotinamide co-treated with Chlorpyrifos co-treated with Glyphosate co-treated with imidacloprid co-treated with the compound] results in increased expression of SLC26A6 mRNA (PMID 33854195)
- [azoxystrobin co-treated with 2-chloro-N-(4-chlorobiphenyl-2-yl)nicotinamide co-treated with Chlorpyrifos co-treated with Glyphosate co-treated with imidacloprid co-treated with the compound] results in decreased expression of SLC37A2 mRNA (PMID 33854195)
- [azoxystrobin co-treated with 2-chloro-N-(4-chlorobiphenyl-2-yl)nicotinamide co-treated with Chlorpyrifos co-treated with Glyphosate co-treated with imidacloprid co-treated with the compound] results in decreased methylation of SLK gene (PMID 33854195)
- [azoxystrobin co-treated with 2-chloro-N-(4-chlorobiphenyl-2-yl)nicotinamide co-treated with Chlorpyrifos co-treated with Glyphosate co-treated with imidacloprid co-treated with the compound] results in increased expression of SMAD7 mRNA (PMID 33854195)
- [azoxystrobin co-treated with 2-chloro-N-(4-chlorobiphenyl-2-yl)nicotinamide co-treated with Chlorpyrifos co-treated with Glyphosate co-treated with imidacloprid co-treated with the compound] results in decreased methylation of SMPX gene (PMID 33854195)
- [azoxystrobin co-treated with 2-chloro-N-(4-chlorobiphenyl-2-yl)nicotinamide co-treated with Chlorpyrifos co-treated with Glyphosate co-treated with imidacloprid co-treated with the compound] results in decreased expression of SNRNP200 mRNA (PMID 33854195)
- [azoxystrobin co-treated with 2-chloro-N-(4-chlorobiphenyl-2-yl)nicotinamide co-treated with Chlorpyrifos co-treated with Glyphosate co-treated with imidacloprid co-treated with the compound] results in increased expression of SNX4 mRNA (PMID 33854195)
- [azoxystrobin co-treated with 2-chloro-N-(4-chlorobiphenyl-2-yl)nicotinamide co-treated with Chlorpyrifos co-treated with Glyphosate co-treated with imidacloprid co-treated with the compound] results in increased expression of SOCS3 mRNA (PMID 33854195)
- [azoxystrobin co-treated with 2-chloro-N-(4-chlorobiphenyl-2-yl)nicotinamide co-treated with Chlorpyrifos co-treated with Glyphosate co-treated with imidacloprid co-treated with the compound] results in decreased expression of SOD3 mRNA (PMID 33854195)
- [azoxystrobin co-treated with 2-chloro-N-(4-chlorobiphenyl-2-yl)nicotinamide co-treated with Chlorpyrifos co-treated with Glyphosate co-treated with imidacloprid co-treated with the compound] results in increased methylation of SOHLH1 gene (PMID 33854195)
- [azoxystrobin co-treated with 2-chloro-N-(4-chlorobiphenyl-2-yl)nicotinamide co-treated with Chlorpyrifos co-treated with Glyphosate co-treated with imidacloprid co-treated with the compound] results in increased expression of SPAG1 mRNA (PMID 33854195)
- [azoxystrobin co-treated with 2-chloro-N-(4-chlorobiphenyl-2-yl)nicotinamide co-treated with Chlorpyrifos co-treated with Glyphosate co-treated with imidacloprid co-treated with the compound] results in decreased methylation of SRD5A2 gene (PMID 33854195)
- [azoxystrobin co-treated with 2-chloro-N-(4-chlorobiphenyl-2-yl)nicotinamide co-treated with Chlorpyrifos co-treated with Glyphosate co-treated with imidacloprid co-treated with the compound] results in increased expression of SRRM2 mRNA (PMID 33854195)
- [azoxystrobin co-treated with 2-chloro-N-(4-chlorobiphenyl-2-yl)nicotinamide co-treated with Chlorpyrifos co-treated with Glyphosate co-treated with imidacloprid co-treated with the compound] results in increased expression of SRSF5 mRNA (PMID 33854195)
- [azoxystrobin co-treated with 2-chloro-N-(4-chlorobiphenyl-2-yl)nicotinamide co-treated with Chlorpyrifos co-treated with Glyphosate co-treated with imidacloprid co-treated with the compound] results in increased expression of STARD9 mRNA (PMID 33854195)
- [azoxystrobin co-treated with 2-chloro-N-(4-chlorobiphenyl-2-yl)nicotinamide co-treated with Chlorpyrifos co-treated with Glyphosate co-treated with imidacloprid co-treated with the compound] results in decreased expression of SUSD2 mRNA (PMID 33854195)
- [azoxystrobin co-treated with 2-chloro-N-(4-chlorobiphenyl-2-yl)nicotinamide co-treated with Chlorpyrifos co-treated with Glyphosate co-treated with imidacloprid co-treated with the compound] results in decreased expression of SYMPK mRNA (PMID 33854195)
- [azoxystrobin co-treated with 2-chloro-N-(4-chlorobiphenyl-2-yl)nicotinamide co-treated with Chlorpyrifos co-treated with Glyphosate co-treated with imidacloprid co-treated with the compound] results in decreased expression of TAT mRNA (PMID 33854195)
- [azoxystrobin co-treated with 2-chloro-N-(4-chlorobiphenyl-2-yl)nicotinamide co-treated with Chlorpyrifos co-treated with Glyphosate co-treated with imidacloprid co-treated with the compound] results in increased expression of TDP2 mRNA (PMID 33854195)
- [azoxystrobin co-treated with 2-chloro-N-(4-chlorobiphenyl-2-yl)nicotinamide co-treated with Chlorpyrifos co-treated with Glyphosate co-treated with imidacloprid co-treated with the compound] results in increased expression of TEAD2 mRNA (PMID 33854195)
- [azoxystrobin co-treated with 2-chloro-N-(4-chlorobiphenyl-2-yl)nicotinamide co-treated with Chlorpyrifos co-treated with Glyphosate co-treated with imidacloprid co-treated with the compound] results in decreased expression of TECR mRNA (PMID 33854195)
- [azoxystrobin co-treated with 2-chloro-N-(4-chlorobiphenyl-2-yl)nicotinamide co-treated with Chlorpyrifos co-treated with Glyphosate co-treated with imidacloprid co-treated with the compound] results in increased expression of TGDS mRNA (PMID 33854195)
- [azoxystrobin co-treated with 2-chloro-N-(4-chlorobiphenyl-2-yl)nicotinamide co-treated with Chlorpyrifos co-treated with Glyphosate co-treated with imidacloprid co-treated with the compound] results in decreased expression of TGFBI mRNA (PMID 33854195)
- [azoxystrobin co-treated with 2-chloro-N-(4-chlorobiphenyl-2-yl)nicotinamide co-treated with Chlorpyrifos co-treated with Glyphosate co-treated with imidacloprid co-treated with the compound] results in increased expression of TJAP1 mRNA (PMID 33854195)
- [azoxystrobin co-treated with 2-chloro-N-(4-chlorobiphenyl-2-yl)nicotinamide co-treated with Chlorpyrifos co-treated with Glyphosate co-treated with imidacloprid co-treated with the compound] results in decreased expression of TKT mRNA (PMID 33854195)
- [azoxystrobin co-treated with 2-chloro-N-(4-chlorobiphenyl-2-yl)nicotinamide co-treated with Chlorpyrifos co-treated with Glyphosate co-treated with imidacloprid co-treated with the compound] results in decreased expression of TMBIM6 mRNA (PMID 33854195)
- [azoxystrobin co-treated with 2-chloro-N-(4-chlorobiphenyl-2-yl)nicotinamide co-treated with Chlorpyrifos co-treated with Glyphosate co-treated with imidacloprid co-treated with the compound] results in increased expression of TMEM268 mRNA (PMID 33854195)
- [azoxystrobin co-treated with 2-chloro-N-(4-chlorobiphenyl-2-yl)nicotinamide co-treated with Chlorpyrifos co-treated with Glyphosate co-treated with imidacloprid co-treated with the compound] results in decreased expression of TMT1B mRNA (PMID 33854195)
- [azoxystrobin co-treated with 2-chloro-N-(4-chlorobiphenyl-2-yl)nicotinamide co-treated with Chlorpyrifos co-treated with Glyphosate co-treated with imidacloprid co-treated with the compound] results in increased expression of TNFAIP2 mRNA (PMID 33854195)
- [azoxystrobin co-treated with 2-chloro-N-(4-chlorobiphenyl-2-yl)nicotinamide co-treated with Chlorpyrifos co-treated with Glyphosate co-treated with imidacloprid co-treated with the compound] results in decreased expression of TOR3A mRNA (PMID 33854195)
- [azoxystrobin co-treated with 2-chloro-N-(4-chlorobiphenyl-2-yl)nicotinamide co-treated with Chlorpyrifos co-treated with Glyphosate co-treated with imidacloprid co-treated with the compound] results in increased expression of TRAF3IP2 mRNA (PMID 33854195)
- [azoxystrobin co-treated with 2-chloro-N-(4-chlorobiphenyl-2-yl)nicotinamide co-treated with Chlorpyrifos co-treated with Glyphosate co-treated with imidacloprid co-treated with the compound] results in increased expression of TRAFD1 mRNA (PMID 33854195)
- [azoxystrobin co-treated with 2-chloro-N-(4-chlorobiphenyl-2-yl)nicotinamide co-treated with Chlorpyrifos co-treated with Glyphosate co-treated with imidacloprid co-treated with the compound] results in increased expression of TRIM34 mRNA (PMID 33854195)
- [azoxystrobin co-treated with 2-chloro-N-(4-chlorobiphenyl-2-yl)nicotinamide co-treated with Chlorpyrifos co-treated with Glyphosate co-treated with imidacloprid co-treated with the compound] results in decreased expression of TSC22D3 mRNA (PMID 33854195)
- [azoxystrobin co-treated with 2-chloro-N-(4-chlorobiphenyl-2-yl)nicotinamide co-treated with Chlorpyrifos co-treated with Glyphosate co-treated with imidacloprid co-treated with the compound] results in increased expression of UBA3 mRNA (PMID 33854195)
- [azoxystrobin co-treated with 2-chloro-N-(4-chlorobiphenyl-2-yl)nicotinamide co-treated with Chlorpyrifos co-treated with Glyphosate co-treated with imidacloprid co-treated with the compound] results in decreased expression of UBB mRNA (PMID 33854195)
- [azoxystrobin co-treated with 2-chloro-N-(4-chlorobiphenyl-2-yl)nicotinamide co-treated with Chlorpyrifos co-treated with Glyphosate co-treated with imidacloprid co-treated with the compound] results in decreased expression of UBC mRNA (PMID 33854195)
- [azoxystrobin co-treated with 2-chloro-N-(4-chlorobiphenyl-2-yl)nicotinamide co-treated with Chlorpyrifos co-treated with Glyphosate co-treated with imidacloprid co-treated with the compound] results in increased expression of UCKL1 mRNA (PMID 33854195)
- [azoxystrobin co-treated with 2-chloro-N-(4-chlorobiphenyl-2-yl)nicotinamide co-treated with Chlorpyrifos co-treated with Glyphosate co-treated with imidacloprid co-treated with the compound] results in decreased expression of UNC45A mRNA (PMID 33854195)
- [azoxystrobin co-treated with 2-chloro-N-(4-chlorobiphenyl-2-yl)nicotinamide co-treated with Chlorpyrifos co-treated with Glyphosate co-treated with imidacloprid co-treated with the compound] results in decreased expression of UOX mRNA (PMID 33854195)
- [azoxystrobin co-treated with 2-chloro-N-(4-chlorobiphenyl-2-yl)nicotinamide co-treated with Chlorpyrifos co-treated with Glyphosate co-treated with imidacloprid co-treated with the compound] results in decreased expression of USP2 mRNA (PMID 33854195)
- [azoxystrobin co-treated with 2-chloro-N-(4-chlorobiphenyl-2-yl)nicotinamide co-treated with Chlorpyrifos co-treated with Glyphosate co-treated with imidacloprid co-treated with the compound] results in increased expression of USP40 mRNA (PMID 33854195)
- [azoxystrobin co-treated with 2-chloro-N-(4-chlorobiphenyl-2-yl)nicotinamide co-treated with Chlorpyrifos co-treated with Glyphosate co-treated with imidacloprid co-treated with the compound] results in increased expression of VEGFA mRNA (PMID 33854195)
- [azoxystrobin co-treated with 2-chloro-N-(4-chlorobiphenyl-2-yl)nicotinamide co-treated with Chlorpyrifos co-treated with Glyphosate co-treated with imidacloprid co-treated with the compound] results in decreased expression of VNN3 mRNA (PMID 33854195)
- [azoxystrobin co-treated with 2-chloro-N-(4-chlorobiphenyl-2-yl)nicotinamide co-treated with Chlorpyrifos co-treated with Glyphosate co-treated with imidacloprid co-treated with the compound] results in decreased expression of VTN mRNA (PMID 33854195)
- [azoxystrobin co-treated with 2-chloro-N-(4-chlorobiphenyl-2-yl)nicotinamide co-treated with Chlorpyrifos co-treated with Glyphosate co-treated with imidacloprid co-treated with the compound] results in decreased methylation of WDR11 gene (PMID 33854195)
- [azoxystrobin co-treated with 2-chloro-N-(4-chlorobiphenyl-2-yl)nicotinamide co-treated with Chlorpyrifos co-treated with Glyphosate co-treated with imidacloprid co-treated with the compound] results in decreased expression of WEE1 mRNA (PMID 33854195)
- [azoxystrobin co-treated with 2-chloro-N-(4-chlorobiphenyl-2-yl)nicotinamide co-treated with Chlorpyrifos co-treated with Glyphosate co-treated with imidacloprid co-treated with the compound] results in increased methylation of WFDC9 gene (PMID 33854195)
- [azoxystrobin co-treated with 2-chloro-N-(4-chlorobiphenyl-2-yl)nicotinamide co-treated with Chlorpyrifos co-treated with Glyphosate co-treated with imidacloprid co-treated with the compound] results in decreased methylation of YOD1 gene (PMID 33854195)
- [azoxystrobin co-treated with 2-chloro-N-(4-chlorobiphenyl-2-yl)nicotinamide co-treated with Chlorpyrifos co-treated with Glyphosate co-treated with imidacloprid co-treated with the compound] results in increased expression of ZFC3H1 mRNA (PMID 33854195)
- [azoxystrobin co-treated with 2-chloro-N-(4-chlorobiphenyl-2-yl)nicotinamide co-treated with Chlorpyrifos co-treated with Glyphosate co-treated with imidacloprid co-treated with the compound] results in increased expression of ZFP280D mRNA (PMID 33854195)
- [azoxystrobin co-treated with 2-chloro-N-(4-chlorobiphenyl-2-yl)nicotinamide co-treated with Chlorpyrifos co-treated with Glyphosate co-treated with imidacloprid co-treated with the compound] results in increased expression of ZFP36L2 mRNA (PMID 33854195)
- [azoxystrobin co-treated with 2-chloro-N-(4-chlorobiphenyl-2-yl)nicotinamide co-treated with Chlorpyrifos co-treated with Glyphosate co-treated with imidacloprid co-treated with the compound] results in increased expression of ZFP422 mRNA (PMID 33854195)
- [azoxystrobin co-treated with 2-chloro-N-(4-chlorobiphenyl-2-yl)nicotinamide co-treated with Chlorpyrifos co-treated with Glyphosate co-treated with imidacloprid co-treated with the compound] results in increased expression of ZFP455 mRNA (PMID 33854195)
- [azoxystrobin co-treated with 2-chloro-N-(4-chlorobiphenyl-2-yl)nicotinamide co-treated with Chlorpyrifos co-treated with Glyphosate co-treated with imidacloprid co-treated with the compound] results in increased expression of ZFP598 mRNA (PMID 33854195)
- [azoxystrobin co-treated with 2-chloro-N-(4-chlorobiphenyl-2-yl)nicotinamide co-treated with Chlorpyrifos co-treated with Glyphosate co-treated with imidacloprid co-treated with the compound] results in increased expression of ZMYM3 mRNA (PMID 33854195)
- [azoxystrobin co-treated with 2-chloro-N-(4-chlorobiphenyl-2-yl)nicotinamide co-treated with Chlorpyrifos co-treated with Glyphosate co-treated with imidacloprid co-treated with the compound] results in increased expression of ZMYM6 mRNA (PMID 33854195)
- [azoxystrobin co-treated with 2-chloro-N-(4-chlorobiphenyl-2-yl)nicotinamide co-treated with Chlorpyrifos co-treated with Glyphosate co-treated with imidacloprid co-treated with the compound] results in increased expression of ZRANB2 mRNA (PMID 33854195)

Effects on cell and tissue processes:
- the compound results in increased positive regulation of extrinsic apoptotic signaling pathway via death domain receptors, in Hepatocytes, Cells, Cultured (PMID 26748015)
- the compound results in decreased positive regulation of mitochondrial membrane potential, in Hepatocytes, Cells, Cultured (PMID 26748015)
- the compound results in increased positive regulation of release of cytochrome c from mitochondria, in Hepatocytes, Cells, Cultured (PMID 26748015)

Compound: Thiabendazole (MeSH D013827)
